synaptotagmin-12
KEGG ortholog K19912
Symbol: SYT12

[Functional classification]
KEGG Orthology (KO) > Brite Hierarchies > Protein families: genetic information processing > Membrane trafficking
Membrane trafficking > Exocytosis > Calcium ion-dependent exocytosis > Synaptotagmins

[Genes in model organisms]
Homo sapiens (human): SYT12
Mus musculus (house mouse): Syt12
Drosophila melanogaster (fruit fly): Syt12
Rattus norvegicus (rat): Syt12
Danio rerio (zebrafish): syt12

[Cross-references]
GO: 0005544

[References]
Maximov A et al. Synaptotagmin-12, a synaptic vesicle phosphoprotein that modulates spontaneous neurotransmitter release. J Cell Biol 176:113-24 (2007) PMID:17190793
